ICAM1: innate immunity interactions
Curated in InnateDB. Organism: Homo sapiens.

ICAM1 physically associates with EZR (physical association). anti bait coimmunoprecipitation, lymphocyte, bone marrow, PMID 16546130